MNXR173627: acyl-CoA:1-acyl-sn-glycero-3-phosphoinositol O-acyltransferase

Reaction: 1-Acylglycerophosphoinositol (MNXM1370033) + Acyl-CoA (MNXM729261) = CoA (MNXM727276) + Phosphatidylinositol (MNXM730331)
Not balanced or not checked.
Compounds:
- 1-Acylglycerophosphoinositol (MNXM1370033; seedM:cpd12399), C10H17O12P*, charge -1, SMILES [*]C(=O)OC[C@@H](O)COP(=O)([O-])O[C@@H]1[C@H](O)[C@H](O)[C@@H](O)[C@H](O)[C@H]1O
- Acyl-CoA (MNXM729261; seedM:cpd11611), C22H31N7O17P3S*, charge -4, SMILES [*]C(=O)SCCNC(=O)CCNC(=O)[C@H](O)C(C)(C)COP(=O)([O-])OP(=O)([O-])OC[C@H]1O[C@@H](N2C=NC3=C(N)N=CN=C32)[C@H](O)[C@@H]1OP(=O)([O-])[O-]
- CoA (MNXM727276; chebi:57287), C21H32N7O16P3S, charge -4, SMILES CC(C)(COP(=O)([O-])OP(=O)([O-])OC[C@H]1O[C@@H](N2C=NC3=C2N=CN=C3N)[C@H](O)[C@@H]1OP(=O)([O-])[O-])[C@@H](O)C(=O)NCCC(=O)NCCS
- Phosphatidylinositol (MNXM730331; seedM:cpd11715), C11H16O13P*2, charge -1, SMILES [*]C(=O)OC[C@@H](COP(=O)([O-])O[C@@H]1[C@H](O)[C@H](O)[C@@H](O)[C@H](O)[C@H]1O)OC([*])=O
EC numbers: 2.3.1.-

The same reaction in each source database:
- ModelSEED rxn15902 (acyl-CoA:1-acyl-sn-glycero-3-phosphoinositol O-acyltransferase; R09034): Acyl-CoA + 1-Acylglycerophosphoinositol = CoA + Phosphatidylinositol
